FGF23 (Homo sapiens): relations recorded in Comparative Toxicogenomics Database
Gene-to-gene relations here were derived automatically, often by joining two papers through a shared chemical. They need not mean that one gene acts on the other.

FGF23 catalyses a step that follows the step catalysed by ALPL [PMID 11409890, 18500657, 27432882]; KL [PMID 11409890, 17710231, 27432882]; PHEX [PMID 11409890, 16011465, 27432882].
FGF23 catalyses a step that precedes the step catalysed by PTH [PMID 11956156, 12851820, 14988389, 15613425, 15827108, 15838626 and 7 more]; SLC20A1 [PMID 11956156, 12851820, 14988389, 15613425, 15641067, 15827108 and 8 more]; SLC20A2 [PMID 11956156, 12851820, 14988389, 15613425, 15827108, 15838626 and 7 more]; XPR1 [PMID 11956156, 12851820, 14988389, 15613425, 15827108, 15838626 and 7 more].
FGF23 changes the state of ALB [PMID 25590278]; BGLAP [PMID 12898515, 15264182, 15917335, 16020653, 17293108]; BID [PMID 15264182, 15917335, 16020653, 22615136]; CAMP [PMID 15264182, 15917335, 15985530, 16020653]; CD14 [PMID 15264182, 15917335, 16020653, 18495781]; CDK4 [PMID 15264182, 15917335, 16020653, 16322758]; CDKN1B [PMID 15264182, 15917335, 16020653, 16322758]; COMT [PMID 15264182, 15917335, 16020653, 27450565]; CSF2 [PMID 15264182, 15917335, 16020653, 25773153]; CTNNB1 [PMID 15264182, 15917335, 16020653, 16051482]; CXCL8 [PMID 12753408, 15264182, 15917335, 16020653, 23281135]; CYP1A1 [PMID 15264182, 15917335, 16020653, 22837390]; CYP24A1 [PMID 15264182, 15647825, 15917335, 15919092, 15992766, 16020653 and 4 more]; CYP7A1 [PMID 15264182, 15917335, 16020653, 19106115, 20371703]; GC [PMID 8370586, 10052453, 15264182, 15917335, 16020653, 25590278]; HNF4A [PMID 15264182, 15917335, 16020653, 19106115, 20371703]; IL1B [PMID 15264182, 15917335, 16020653, 19186073, 26091108]; IL2 [PMID 3093070, 8726661, 15264182, 15917335, 16020653]; IL6 [PMID 12753408, 15264182, 15917335, 16020653]; ITGAM [PMID 15264182, 15917335, 16020653, 18495781]; KLK3 [PMID 9231780, 15264182, 15917335, 16020653]; MED1 [PMID 15264182, 15917335, 15919092, 16020653]; MZF1 [PMID 15264182, 15917335, 16020653, 18495781]; NCOA1 [PMID 15264182, 15489543, 15578590, 15647825, 15917335, 16020653 and 4 more]; NCOA2 [PMID 15264182, 15578590, 15917335, 16020653, 19106115, 20371703 and 1 more].
FGF23 changes the state of NCOA3 [PMID 15264182, 15578590, 15917335, 15919092, 16020653]; NCOR1 [PMID 15264182, 15917335, 16020653, 19106115, 20371703, 22466564]; NCOR2 [PMID 15264182, 15917335, 16020653, 19106115, 20371703, 21917910 and 1 more]; PPARGC1A [PMID 15264182, 15908514, 15917335, 16020653, 19106115, 20371703]; PTH [PMID 15264182, 15917335, 16020653, 16221703, 16316325, 21350317]; PTK2 [PMID 15264182, 15917335, 16020653, 21933904]; RUNX2 [PMID 15264182, 15917335, 16020653, 17293108]; RXRA [PMID 15264182, 15578590, 15647825, 15917335, 15919092, 15992766 and 8 more]; SLC30A10 [PMID 15264182, 15917335, 16020653, 27107558]; TNF [PMID 15264182, 15917335, 16020653, 19186073, 20089671]; TNPO1 [PMID 10843682, 15264182, 15917335, 16020653]; TRPV6 [PMID 15264182, 15917335, 16020653, 17293108]; TXNIP [PMID 10843682, 15264182, 15917335, 16020653]; VDR [PMID 7530193, 9525346, 10470102, 10799658, 10875257, 10927029 and 51 more].
FGF23 controls consumption of Vitamin D metabolite [PMID 15284207, 15838626, 15956805, 15961556, 16123154]; phosphate [PMID 15284207, 15961556].
FGF23 controls production of Phosphorus [PMID 15356053]; Vitamin D metabolite; calcitriol [PMID 15264182, 15917335, 16020653]; phosphate [PMID 11956156, 12851820, 14988389, 15613425, 15827108, 15838626 and 6 more].
FGF23 is affected by 2-(2-amino-3-methoxyphenyl)chromen-4-one [PMID 12032146, 27432882]; Arsenic [PMID 24675094]; Ca ++ [PMID 15086938, 16381997]; Phosphorus [PMID 15356053]; Resveratrol [PMID 23557933]; benzo[a]pyrene [PMID 27901495]; bisphenol A [PMID 31601247]; cadmium atom [PMID 36602393]; calcitriol [PMID 15531762, 15956805, 16020653, 16234967, 18256372]; ethylparaben [PMID 37690743]; glycerol 2-phosphate [PMID 15542045]; pamidronate [PMID 15838626]; perfluorobutyric acid [PMID 36251517]; perfluorodecanoic acid [PMID 32916415]; perfluorononanoic acid [PMID 32916415]; perfluorooctanoic acid [PMID 36251517]; perfluoroundecanoic acid [PMID 32916415]; phosphate [PMID 15086938, 15542045, 18256372]; sodium chlorate [PMID 27432882].